A drug

Properties
Source: Ophiopogon japonicus, Ophiopogon ohwii, Ophiopogon
Component: Ophiopogonin A, Ophiopogonin B, Ophiopogonin C, Ophiopogonin D, Oligosaccharide, Ophiopogonone A, Ophiopogonone B, Methylophiopogonone A, Methylophiopogonone B, Ophiopogonanone A, beta-Sitosterol, Stigmasterol, Sitogluside, Borneol derivative, Mucilage, Homoisoflavonoid, Steroid Saponin, D-Glucose, D-Fructose, Sucrose, Sitosterol, Ophiopogonin B', C', D', Methylophiopogonanone A, B

Efficacy
Antitussive, Expectorant

This drug is Ophiopogon tuber (JP19).
KEGG drug D06775

Classification
Therapeutic category of drugs in Japan > 5  Crude drugs and Chinese medicine formulations > 51  Crude drugs > 510  Crude drugs > 5100  Crude drugs
Classification of Japanese OTC drugs > Agents for respiratory organs > 26 Antitussives and expectorants
Risk category of Japanese OTC drugs > Third-class OTC drugs > Crude drugs > Ophiopogon tuber
Traditional Chinese Medicine in Japan > Crude drugs > Drugs for replenishing Ying > Drugs for replenishing Ying
Traditional Chinese Medicine in Japan > Crude drugs > Drugs for dampness > Cough suppressants and expectorants
Crude drugs > Monocot plants > Ruscaceae (lily-of-the-valley family)
Drugs listed in the Japanese Pharmacopoeia > Crude drugs

Comment
Ruscaceae (lily-of-the-valley family) Ophiopogon tuber
Major component: Ophiopogonin
Therapeutic category: 5100
Product: D06775<JP>

Cross-references
PubChem: 47208426
